RHEA:80555: 7'-O-demethylcephaeline methyltransferase

Enzyme classification: EC 2.1.1.395, 7'-O-demethylcephaeline methyltransferase
Equation: 7'-O-demethylcephaeline + S-adenosyl-L-methionine = cephaeline + S-adenosyl-L-homocysteine + H(+)
Left side:
- 7'-O-demethylcephaeline [7'-O-demethylcephaeline(2+)]: CHEBI:231589; formula C27H38N2O4, charge 2; SMILES CC[C@H]1C[NH+]2CCc3cc(OC)c(OC)cc3[C@@H]2C[C@@H]1C[C@H]1[NH2+]CCc2cc(O)c(O)cc21
- S-adenosyl-L-methionine [S-adenosyl-L-methionine zwitterion]: CHEBI:59789; formula C15H23N6O5S, charge 1; SMILES C[S+](CC[C@H]([NH3+])C(=O)[O-])C[C@H]1O[C@@H](n2cnc3c(N)ncnc32)[C@H](O)[C@@H]1O
Right side:
- cephaeline [cephaeline(2+)]: CHEBI:231587; formula C28H40N2O4, charge 2; SMILES CC[C@H]1C[NH+]2CCc3cc(OC)c(OC)cc3[C@@H]2C[C@@H]1C[C@H]1[NH2+]CCc2cc(O)c(OC)cc21
- S-adenosyl-L-homocysteine [S-adenosyl-L-homocysteine zwitterion]: CHEBI:57856; formula C14H20N6O5S, charge 0; SMILES Nc1ncnc2c1ncn2[C@@H]1O[C@H](CSCC[C@H]([NH3+])C(=O)[O-])[C@@H](O)[C@H]1O
- H(+) [hydron]: CHEBI:15378; formula H, charge 1; SMILES [H+]
Reaction SMILES (left to right): [H][C@]1(C[C@@]2([H])[NH2+]CCC3=CC(O)=C(O)C=C32)C[C@@]2([H])C3=CC(OC)=C(OC)C=C3CC[NH+]2C[C@@H]1CC.C[S+](CC[C@H]([NH3+])C(=O)[O-])C[C@H]1O[C@@H](N2C=NC3=C2N=CN=C3N)[C@H](O)[C@@H]1O>>[H][C@]1(C[C@@]2([H])[NH2+]CCC3=CC(O)=C(OC)C=C32)C[C@@]2([H])C3=CC(OC)=C(OC)C=C3CC[NH+]2C[C@@H]1CC.NC1=NC=NC2=C1N=CN2[C@@H]1O[C@H](CSCC[C@H]([NH3+])C(=O)[O-])[C@@H](O)[C@H]1O.[H+]
Status: approved, chemically balanced.
Cross-references: MetaCyc RXN-13795; KEGG R11685

Enzymes curated in Swiss-Prot (2 proteins, 1 organisms):
- Carapichea ipecacuanha (Ipecac) (Callicocca ipecacuanha): OMT2, 7'-O-demethylcephaeline 7'-O-methyltransferase IpeOMT2 (D3KY99; physiological direction left-to-right; experimental; PMID:20061395); OMT, Cephaeline 6'-O-methyltransferase CiOMT (E7FL15; physiological direction left-to-right; experimental; PMID:21228475)

Literature: PMID:21228475, PMID:20061395
